Ortholog: phthiocerol/phenolphthiocerol synthesis type-I polyketide synthase A
KEGG ortholog K12440
Symbol: ppsA
EC: 2.3.1.292

## Functional classification
KEGG Orthology (KO) > Brite Hierarchies > Protein families: metabolism > Lipid biosynthesis proteins
KEGG Orthology (KO) > Brite Hierarchies > Protein families: metabolism > Polyketide biosynthesis proteins
Enzymes > 2. Transferases > 2.3  Acyltransferases > 2.3.1  Transferring groups other than aminoacyl groups > 2.3.1.292  (phenol)carboxyphthiodiolenone synthase
Lipid biosynthesis proteins > Polyketide synthase > Modular PKS
Polyketide biosynthesis proteins > Polyketide synthase (PKS) > Modular type I PKS > cis-AT PKS > Phthiocerol / Phenolphthiocerol PKS

## Genes in model organisms
Mycobacterium tuberculosis H37Rv: ppsA

## Cross-references
COG: COG3321

## References
Trivedi OA et al. Dissecting the mechanism and assembly of a complex virulence mycobacterial lipid. Mol Cell 17:631-43 (2005) PMID:15749014
